MNXR160287: Phosphatidate phosphatase (18:1(9Z)/18:0)

Reaction: 1,2-Diacyl-sn-glycerol(18:1(9Z)/18:0) (MNXM1091544) + phosphate (MNXM9) = 1-9-octadecenoyl-2-octadecanoyl-sn-glycerol-3-phosphate (MNXM1093554) + H2O (WATER)
Not balanced or not checked.

The same reaction in each source database:
- BiGG PAPA_OLE_STC_c (Phosphatidate phosphatase (18:1(9Z)/18:0)): Phosphate + 1,2-Diacyl-sn-glycerol(18:1(9Z)/18:0) = H2O H2O + 1-9-octadecenoyl-2-octadecanoyl-sn-glycerol-3-phosphate
